Plant metabolic responses to drought stress
Recent Trends in Metabolomics by NMR Spectroscopy. Giorgio Di Paco, et al. Angew Chem Int Ed Engl. 2026 Apr 23;65(24). PMC13245614, F11

Overview of plant metabolic responses to drought stress. (a) Thymus spp. changes in soluble sugars (glucose, fructose) and TCA‐cycle intermediates (citrate, malate, fumarate, succinate) discriminate tolerant from sensitive genotypes. (b) Eucalyptus spp. tolerant clones accumulate antioxidant phenolics (gallic and caffeic acids, tannins, flavonoids, FPCs), while sensitive ones show decreased glucose, myo‐inositol and shikimic acid, indicating metabolic flux from the shikimate to FPCs pathway. (c) Ethanol‐primed plants: exogenous ethanol is oxidized to acetate and converted to acetyl‐CoA, feeding the TCA cycle and gluconeogenesis, resulting in 1 3C enrichment of sugars (glucose, fructose and sucrose) and osmoprotectants (glycerate, glycerol, and myo‐inositol)
